(R)-pantothenate biosynthesis in Helicobacter acinonychis (strain Sheeba)

Class: Cofactor biosynthesis

Sub-pathway: (R)-pantoate from 3-methyl-2-oxobutanoate
Step 1 of 2: 3-methyl-2-oxobutanoate hydroxymethyltransferase, gene panB (Hac_1169), UniProt Q17WP8, EC 2.1.2.11
  (6R)-5,10-methylene-5,6,7,8-tetrahydrofolate + 3-methyl-2-oxobutanoate + H2O = 2-dehydropantoate + (6S)-5,6,7,8-tetrahydrofolate [RHEA:11824]
  Cofactors: Mg(2+)
  Location: Cytoplasm
  Evidence for the pathway: by sequence model

Sub-pathway: beta-alanine from L-aspartate
Step 1 of 1: Aspartate 1-decarboxylase, gene panD (Hac_0047), UniProt Q17ZL6, EC 4.1.1.11
  L-aspartate + H(+) = beta-alanine + CO2 [RHEA:19497]
  Cofactors: pyruvate
  Location: Cytoplasm
  Function: Catalyzes the pyruvoyl-dependent decarboxylation of aspartate to produce beta-alanine.
  Evidence for the pathway: by sequence model

Sub-pathway: (R)-pantothenate from (R)-pantoate and beta-alanine
Step 1 of 1: Pantothenate synthetase, gene panC (Hac_0259), UniProt Q17Z21, EC 6.3.2.1
  (R)-pantoate + beta-alanine + ATP = (R)-pantothenate + AMP + diphosphate + H(+) [RHEA:10912]
  Location: Cytoplasm
  Function: Catalyzes the condensation of pantoate with beta-alanine in an ATP-dependent reaction via a pantoyl-adenylate intermediate.
  Evidence for the pathway: by sequence model
